methanogenesis from trimethylamine

Source: MetaCyc pathway diagram

Identifier: PWY-5250

Processes:
1. trimethylamine + H+ + a [Co(I) trimethylamine-specific corrinoid protein] => dimethylamine + a [methyl-Co(III) trimethylamine-specific corrinoid protein]
   catalysed by: MttB
2. a [methyl-Co(III) trimethylamine-specific corrinoid protein] + coenzyme M => a [Co(I) trimethylamine-specific corrinoid protein] + methyl-CoM + H+
   catalysed by: MtbA
